p33ING1b-p300 complex

Organism: Homo sapiens

Subunits
Histone acetyltransferase p300 (EP300, UniProt Q09472), EC 2.3.1.48. Functions as histone acetyltransferase and regulates transcription via chromatin remodeling. Acetylates all four core histones in nucleosomes. Histone acetylation gives an epigenetic tag for transcriptional activation. Mediates cAMP-gene regulation by binding specifically to phosphorylated CREB protein. Also functions as acetyltransferase for nonhistone targets. Acetylates 'Lys-131' of ALX1 and acts as its coactivator in the presence of CREBBP. Acetylates SIRT2 and is proposed to indirectly increase the transcriptional activity of TP53 through acetylation and subsequent attenuation of SIRT2 deacetylase function. Acetylates HDAC1 leading to its inactivation and modulation of transcription. Acts as a TFAP2A-mediated transcriptional coactivator in presence of CITED2. Plays a role as a coactivator of NEUROD1-dependent transcription of the secretin and p21 genes and controls terminal differentiation of cells in the intestinal epithelium. Promotes cardiac myocyte enlargement. Can also mediate transcriptional repression. Binds to and may be involved in the transforming capacity of the adenovirus E1A protein. In case of HIV-1 infection, it is recruited by the viral protein Tat. Regulates Tat's transactivating activity and may help inducing chromatin remodeling of proviral genes. Acetylates FOXO1 and enhances its transcriptional activity.
Inhibitor of growth protein 1 (ING1, UniProt Q9UK53). Cooperates with p53/TP53 in the negative regulatory pathway of cell growth by modulating p53-dependent transcriptional activation. Implicated as a tumor suppressor gene.